Model for the promotion of milk fat synthesis in dairy cow mammary cells through the ubiquitination pathway by soysterols and myristic acid
Ubiquitination and De-Ubiquitination in the Synthesis of Cow Milk Fat: Reality and Prospects. Rui Gao, et al. Molecules. 2024 Sep;29(17). PMC11397273, F5

A model for the promotion of milk fat synthesis in dairy cow mammary cells through the ubiquitination pathway by soysterols and myristic acid. Soysterols promote CD36 and ADFP expression by increasing intracellular ubiquitination levels. Myristic acid promotes fatty-acid-synthesis-related gene expression by antagonising the MARCH14-mediated ubiquitination degradation of ORP5. In addition, myristic acid activated the mTOR signalling pathway to assist milk synthesis

Possible Homo sapiens genes, matched automatically to the figure's text: CD36, MTOR, FASN, DGAT1
